Btd (MGI:MGI:1347001)
GO-CAM causal activity model. Organism: Mus musculus.

Annotated activities:
- Btd has biotinidase activity [PMID 21051254]
- Btd acts causally upstream of or within biotin metabolic process [PMID 21051254]
Other statements:
- Btd (located in apical part of cell (part of organ of Corti; part of ciliated epithelial cell)) [PMID 16107307]
- Btd (located in nucleolus (part of cochlear ganglion; part of neuron)) [PMID 16107307]
- Btd (located in perikaryon (part of neuron; part of cochlear ganglion)) [PMID 16107307]